Candidate Homo sapiens genes, from OCR of the figure and alias matching: MPO, HDC, TGFA

Caption: Histidine ameliorates thyroid follicular cell inflammation through modulation of the NETs-NF-κB pathway. High concentrations of histidine inhibit the generation of NETs in neutrophils, leading to an increase in ROS, histamine, H1R, and HDC. This results in the inhibition of the NF-κB signaling pathway in thyroid follicular cells, thereby reducing TNF-α and IL-6(Red indicates an increase and green indicates a decrease)
Paper: Histidine alleviates Hashimoto’s thyroiditis via the neutrophil extracellular traps-NF-κB signaling pathway. Tingting Ding, et al. Sci Rep. 2026;16(NA). PMC13172347, F6
Pathway figure: Histidine ameliorates thyroid follicular cell inflammation through modulation of the NETs-NFKB pathway
